protoporphyrin IX
Rattus norvegicus, Comparative Toxicogenomics Database, MeSH C028025

Protoporphyrin IX results in increased activity of protein:
- Casp3 (PMID 18845130)

Protoporphyrin IX affects the localization of protein:
- Cycs (PMID 18845130)

Protoporphyrin IX results in decreased activity of protein:
- Hmox1 (PMID 19234301)

Interactions in context:
- Doxorubicin promotes the reaction [protoporphyrin IX results in increased activity of CASP3 protein] (PMID 18845130)
- protoporphyrin IX inhibits the reaction [[Sulfasalazine results in increased expression of HMOX1 protein] which results in increased expression of CDKN1A protein] (PMID 19234301)
- protoporphyrin IX inhibits the reaction [Hemin results in increased activity of HMOX1 protein] (PMID 18845130)
- TSPO protein results in decreased abundance of protoporphyrin IX (PMID 11020479)
